Pyrroloquinoline quinone biosynthesis in Methylorubrum extorquens (strain ATCC 14718 / DSM 1338 / JCM 2805 / NCIMB 9133 / AM1) (Methylobacterium extorquens)

Class: Cofactor biosynthesis

Member: Coenzyme PQQ synthesis protein A, gene pqqA (MexAM1_META1p1751), UniProt Q49148
  Function: Required for coenzyme pyrroloquinoline quinone (PQQ) biosynthesis. PQQ is probably formed by cross-linking a specific glutamate to a specific tyrosine residue and excising these residues from the peptide. There seems to be another source for PQQ in this bacteria only.
Member: Coenzyme PQQ synthesis protein B, gene pqqB (MexAM1_META1p1750), UniProt Q49149
  Function: May be involved in the transport of PQQ or its precursor to the periplasm.
  Evidence for the pathway: by sequence model
Member: Bifunctional coenzyme PQQ synthesis protein C/D, gene pqqCD (MexAM1_META1p1749), UniProt Q49150, EC 1.3.3.11
  6-(2-amino-2-carboxyethyl)-7,8-dioxo-1,2,3,4,7,8-hexahydroquinoline-2,4-dicarboxylate + 3 O2 = pyrroloquinoline quinone + 2 H2O2 + 2 H2O + H(+) [RHEA:10692]
  Function: The PqqC region is involved in ring cyclization and eight-electron oxidation of 3a-(2-amino-2-carboxyethyl)-4,5-dioxo-4,5,6,7,8,9-hexahydroquinoline-7,9-dicarboxylic-acid to PQQ.
  Function: The PqqD region functions as a PqqA binding domain and presents PqqA to PqqE.
Member: PqqA peptide cyclase, gene pqqE (MexAM1_META1p1748), UniProt P71517, EC 1.21.98.4
  [PQQ precursor protein] + S-adenosyl-L-methionine = E-Y cross-linked-[PQQ precursor protein] + 5'-deoxyadenosine + L-methionine + H(+) [RHEA:56836] PMID:25817994
  Cofactors: [4Fe-4S] cluster
  Function: Catalyzes the cross-linking of a glutamate residue and a tyrosine residue in the PqqA protein as part of the biosynthesis of pyrroloquinoline quinone (PQQ).
